Cosmetics (part 1 of 2)
Homo sapiens, Comparative Toxicogenomics Database, MeSH D003358

Interactions in context:
- [Plasticizers co-treated with Cosmetics co-treated with Flame Retardants co-treated with perfluorooctanoic acid co-treated with Phytoestrogens] results in increased expression of ACSS3 mRNA (PMID 33325755)
- [Plasticizers co-treated with Cosmetics co-treated with Flame Retardants co-treated with perfluorooctanoic acid co-treated with Phytoestrogens] results in increased expression of AOX1 mRNA (PMID 33325755)
- Cosmetics inhibits the reaction [Metribolone results in increased activity of AR protein] (PMID 18324785)
- [Plasticizers co-treated with Cosmetics co-treated with Flame Retardants co-treated with perfluorooctanoic acid co-treated with Phytoestrogens] results in decreased expression of ARHGDIG mRNA (PMID 33325755)
- [Plasticizers co-treated with Cosmetics co-treated with Flame Retardants co-treated with perfluorooctanoic acid co-treated with Phytoestrogens] results in decreased expression of ASS1 mRNA (PMID 33325755)
- [Plasticizers co-treated with Cosmetics co-treated with Flame Retardants co-treated with perfluorooctanoic acid co-treated with Phytoestrogens] results in increased expression of ATP6V0A4 mRNA (PMID 33325755)
- [Plasticizers co-treated with Cosmetics co-treated with Flame Retardants co-treated with perfluorooctanoic acid co-treated with Phytoestrogens] results in increased expression of BCAS3 mRNA (PMID 33325755)
- [Plasticizers co-treated with Cosmetics co-treated with Flame Retardants co-treated with perfluorooctanoic acid co-treated with Phytoestrogens] results in increased expression of BCL2L1 mRNA (PMID 33325755)
- [Plasticizers co-treated with Cosmetics co-treated with Flame Retardants co-treated with perfluorooctanoic acid co-treated with Phytoestrogens] results in decreased expression of BRI3BP mRNA (PMID 33325755)
- [Plasticizers co-treated with Cosmetics co-treated with Flame Retardants co-treated with perfluorooctanoic acid co-treated with Phytoestrogens] results in increased expression of C1ORF115 mRNA (PMID 33325755)
- [Plasticizers co-treated with Cosmetics co-treated with Flame Retardants co-treated with perfluorooctanoic acid co-treated with Phytoestrogens] results in decreased expression of C1QBP mRNA (PMID 33325755)
- [Plasticizers co-treated with Cosmetics co-treated with Flame Retardants co-treated with perfluorooctanoic acid co-treated with Phytoestrogens] results in increased expression of CACFD1 mRNA (PMID 33325755)
- [Plasticizers co-treated with Cosmetics co-treated with Flame Retardants co-treated with perfluorooctanoic acid co-treated with Phytoestrogens] results in decreased expression of CCN5 mRNA (PMID 33325755)
- [Plasticizers co-treated with Cosmetics co-treated with Flame Retardants co-treated with perfluorooctanoic acid co-treated with Phytoestrogens] results in increased expression of CD55 mRNA (PMID 33325755)
- [Plasticizers co-treated with Cosmetics co-treated with Flame Retardants co-treated with perfluorooctanoic acid co-treated with Phytoestrogens] results in decreased expression of CDCA5 mRNA (PMID 33325755)
- [Plasticizers co-treated with Cosmetics co-treated with Flame Retardants co-treated with perfluorooctanoic acid co-treated with Phytoestrogens] results in decreased expression of CDV3 mRNA (PMID 33325755)
- [Plasticizers co-treated with Cosmetics co-treated with Flame Retardants co-treated with perfluorooctanoic acid co-treated with Phytoestrogens] results in increased expression of CERS4 mRNA (PMID 33325755)
- [Plasticizers co-treated with Cosmetics co-treated with Flame Retardants co-treated with perfluorooctanoic acid co-treated with Phytoestrogens] results in decreased expression of CRABP1 mRNA (PMID 33325755)
- [Plasticizers co-treated with Cosmetics co-treated with Flame Retardants co-treated with perfluorooctanoic acid co-treated with Phytoestrogens] results in increased expression of CSTA mRNA (PMID 33325755)
- [Plasticizers co-treated with Cosmetics co-treated with Flame Retardants co-treated with perfluorooctanoic acid co-treated with Phytoestrogens] results in decreased expression of CTSD mRNA (PMID 33325755)
- [Plasticizers co-treated with Cosmetics co-treated with Flame Retardants co-treated with perfluorooctanoic acid co-treated with Phytoestrogens] results in increased expression of CTSH mRNA (PMID 33325755)
- [Plasticizers co-treated with Cosmetics co-treated with Flame Retardants co-treated with perfluorooctanoic acid co-treated with Phytoestrogens] results in decreased expression of CXCL12 mRNA (PMID 33325755)
- [Plasticizers co-treated with Cosmetics co-treated with Flame Retardants co-treated with perfluorooctanoic acid co-treated with Phytoestrogens] results in increased expression of DAB2 mRNA (PMID 33325755)
- [Plasticizers co-treated with Cosmetics co-treated with Flame Retardants co-treated with perfluorooctanoic acid co-treated with Phytoestrogens] results in decreased expression of DARS2 mRNA (PMID 33325755)
- [Plasticizers co-treated with Cosmetics co-treated with Flame Retardants co-treated with perfluorooctanoic acid co-treated with Phytoestrogens] results in decreased expression of DPYSL4 mRNA (PMID 33325755)
- [Plasticizers co-treated with Cosmetics co-treated with Flame Retardants co-treated with perfluorooctanoic acid co-treated with Phytoestrogens] results in increased expression of EFEMP1 mRNA (PMID 33325755)
- [Plasticizers co-treated with Cosmetics co-treated with Flame Retardants co-treated with perfluorooctanoic acid co-treated with Phytoestrogens] results in increased expression of FAM210B mRNA (PMID 33325755)
- [Plasticizers co-treated with Cosmetics co-treated with Flame Retardants co-treated with perfluorooctanoic acid co-treated with Phytoestrogens] results in decreased expression of FGFRL1 mRNA (PMID 33325755)
- [Plasticizers co-treated with Cosmetics co-treated with Flame Retardants co-treated with perfluorooctanoic acid co-treated with Phytoestrogens] results in decreased expression of FKBP4 mRNA (PMID 33325755)
- [Plasticizers co-treated with Cosmetics co-treated with Flame Retardants co-treated with perfluorooctanoic acid co-treated with Phytoestrogens] results in decreased expression of FKBP5 mRNA (PMID 33325755)
- [Plasticizers co-treated with Cosmetics co-treated with Flame Retardants co-treated with perfluorooctanoic acid co-treated with Phytoestrogens] results in increased expression of FOXD3-AS1 mRNA (PMID 33325755)
- [Plasticizers co-treated with Cosmetics co-treated with Flame Retardants co-treated with perfluorooctanoic acid co-treated with Phytoestrogens] results in decreased expression of GAL mRNA (PMID 33325755)
- [Plasticizers co-treated with Cosmetics co-treated with Flame Retardants co-treated with perfluorooctanoic acid co-treated with Phytoestrogens] results in increased expression of GDPD3 mRNA (PMID 33325755)
- [Cosmetics results in increased abundance of Endocrine Disruptors] which results in increased expression of GOT1 protein (PMID 34715266)
- [Plasticizers co-treated with Cosmetics co-treated with Flame Retardants co-treated with perfluorooctanoic acid co-treated with Phytoestrogens] results in increased expression of H1-2 mRNA (PMID 33325755)
- [Plasticizers co-treated with Cosmetics co-treated with Flame Retardants co-treated with perfluorooctanoic acid co-treated with Phytoestrogens] results in decreased expression of H19 mRNA (PMID 33325755)
- [Plasticizers co-treated with Cosmetics co-treated with Flame Retardants co-treated with perfluorooctanoic acid co-treated with Phytoestrogens] results in decreased expression of IGFBP4 mRNA (PMID 33325755)
- [Plasticizers co-treated with Cosmetics co-treated with Flame Retardants co-treated with perfluorooctanoic acid co-treated with Phytoestrogens] results in decreased expression of IGSF1 mRNA (PMID 33325755)
- [Plasticizers co-treated with Cosmetics co-treated with Flame Retardants co-treated with perfluorooctanoic acid co-treated with Phytoestrogens] results in increased expression of IL1R1 mRNA (PMID 33325755)
- [Plasticizers co-treated with Cosmetics co-treated with Flame Retardants co-treated with perfluorooctanoic acid co-treated with Phytoestrogens] results in decreased expression of IL27RA mRNA (PMID 33325755)
- [Plasticizers co-treated with Cosmetics co-treated with Flame Retardants co-treated with perfluorooctanoic acid co-treated with Phytoestrogens] results in decreased expression of ISG20 mRNA (PMID 33325755)
- [Plasticizers co-treated with Cosmetics co-treated with Flame Retardants co-treated with perfluorooctanoic acid co-treated with Phytoestrogens] results in decreased expression of ITGA5 mRNA (PMID 33325755)
- [Plasticizers co-treated with Cosmetics co-treated with Flame Retardants co-treated with perfluorooctanoic acid co-treated with Phytoestrogens] results in decreased expression of KCNK6 mRNA (PMID 33325755)
- [Plasticizers co-treated with Cosmetics co-treated with Flame Retardants co-treated with perfluorooctanoic acid co-treated with Phytoestrogens] results in increased expression of LIMA1 mRNA (PMID 33325755)
- [Plasticizers co-treated with Cosmetics co-treated with Flame Retardants co-treated with perfluorooctanoic acid co-treated with Phytoestrogens] results in decreased expression of LINC00052 mRNA (PMID 33325755)
- [Plasticizers co-treated with Cosmetics co-treated with Flame Retardants co-treated with perfluorooctanoic acid co-treated with Phytoestrogens] results in increased expression of LINC01213 mRNA (PMID 33325755)
- [Plasticizers co-treated with Cosmetics co-treated with Flame Retardants co-treated with perfluorooctanoic acid co-treated with Phytoestrogens] results in decreased expression of ME1 mRNA (PMID 33325755)
- [Plasticizers co-treated with Cosmetics co-treated with Flame Retardants co-treated with perfluorooctanoic acid co-treated with Phytoestrogens] results in increased expression of MIPEP mRNA (PMID 33325755)
- [Plasticizers co-treated with Cosmetics co-treated with Flame Retardants co-treated with perfluorooctanoic acid co-treated with Phytoestrogens] results in increased expression of MYO1B mRNA (PMID 33325755)
- [Plasticizers co-treated with Cosmetics co-treated with Flame Retardants co-treated with perfluorooctanoic acid co-treated with Phytoestrogens] results in decreased expression of NRGN mRNA (PMID 33325755)
- [Plasticizers co-treated with Cosmetics co-treated with Flame Retardants co-treated with perfluorooctanoic acid co-treated with Phytoestrogens] results in decreased expression of NUDC mRNA (PMID 33325755)
- [Plasticizers co-treated with Cosmetics co-treated with Flame Retardants co-treated with perfluorooctanoic acid co-treated with Phytoestrogens] results in decreased expression of OLFM1 mRNA (PMID 33325755)
- [Plasticizers co-treated with Cosmetics co-treated with Flame Retardants co-treated with perfluorooctanoic acid co-treated with Phytoestrogens] results in decreased expression of ORC1 mRNA (PMID 33325755)
- [Plasticizers co-treated with Cosmetics co-treated with Flame Retardants co-treated with perfluorooctanoic acid co-treated with Phytoestrogens] results in decreased expression of PDZK1 mRNA (PMID 33325755)
- [Plasticizers co-treated with Cosmetics co-treated with Flame Retardants co-treated with perfluorooctanoic acid co-treated with Phytoestrogens] results in decreased expression of PGR mRNA (PMID 33325755)
- [Plasticizers co-treated with Cosmetics co-treated with Flame Retardants co-treated with perfluorooctanoic acid co-treated with Phytoestrogens] results in decreased expression of PPM1E mRNA (PMID 33325755)
- [Plasticizers co-treated with Cosmetics co-treated with Flame Retardants co-treated with perfluorooctanoic acid co-treated with Phytoestrogens] results in decreased expression of PRSS23 mRNA (PMID 33325755)
- [Plasticizers co-treated with Cosmetics co-treated with Flame Retardants co-treated with perfluorooctanoic acid co-treated with Phytoestrogens] results in decreased expression of PTP4A1 mRNA (PMID 33325755)
- [Plasticizers co-treated with Cosmetics co-treated with Flame Retardants co-treated with perfluorooctanoic acid co-treated with Phytoestrogens] results in increased expression of PTPRU mRNA (PMID 33325755)
- [Plasticizers co-treated with Cosmetics co-treated with Flame Retardants co-treated with perfluorooctanoic acid co-treated with Phytoestrogens] results in increased expression of RHOBTB2 mRNA (PMID 33325755)
- [Plasticizers co-treated with Cosmetics co-treated with Flame Retardants co-treated with perfluorooctanoic acid co-treated with Phytoestrogens] results in increased expression of RILPL2 mRNA (PMID 33325755)
- [Plasticizers co-treated with Cosmetics co-treated with Flame Retardants co-treated with perfluorooctanoic acid co-treated with Phytoestrogens] results in decreased expression of RNASEH2A mRNA (PMID 33325755)
- [Plasticizers co-treated with Cosmetics co-treated with Flame Retardants co-treated with perfluorooctanoic acid co-treated with Phytoestrogens] results in decreased expression of SDK2 mRNA (PMID 33325755)
- [Plasticizers co-treated with Cosmetics co-treated with Flame Retardants co-treated with perfluorooctanoic acid co-treated with Phytoestrogens] results in decreased expression of SERPINA3 mRNA (PMID 33325755)
- [Plasticizers co-treated with Cosmetics co-treated with Flame Retardants co-treated with perfluorooctanoic acid co-treated with Phytoestrogens] results in increased expression of SERPINB1 mRNA (PMID 33325755)
- [Plasticizers co-treated with Cosmetics co-treated with Flame Retardants co-treated with perfluorooctanoic acid co-treated with Phytoestrogens] results in increased expression of SH3YL1 mRNA (PMID 33325755)
- [Plasticizers co-treated with Cosmetics co-treated with Flame Retardants co-treated with perfluorooctanoic acid co-treated with Phytoestrogens] results in decreased expression of SHCBP1 mRNA (PMID 33325755)
- [Plasticizers co-treated with Cosmetics co-treated with Flame Retardants co-treated with perfluorooctanoic acid co-treated with Phytoestrogens] results in decreased expression of SIAH2 mRNA (PMID 33325755)
- [Plasticizers co-treated with Cosmetics co-treated with Flame Retardants co-treated with perfluorooctanoic acid co-treated with Phytoestrogens] results in increased expression of SLC35C1 mRNA (PMID 33325755)
- [Plasticizers co-treated with Cosmetics co-treated with Flame Retardants co-treated with perfluorooctanoic acid co-treated with Phytoestrogens] results in increased expression of SLC38A1 mRNA (PMID 33325755)
- [Plasticizers co-treated with Cosmetics co-treated with Flame Retardants co-treated with perfluorooctanoic acid co-treated with Phytoestrogens] results in decreased expression of SLC3A2 mRNA (PMID 33325755)
- [Plasticizers co-treated with Cosmetics co-treated with Flame Retardants co-treated with perfluorooctanoic acid co-treated with Phytoestrogens] results in decreased expression of SLC7A5 mRNA (PMID 33325755)
- [Plasticizers co-treated with Cosmetics co-treated with Flame Retardants co-treated with perfluorooctanoic acid co-treated with Phytoestrogens] results in decreased expression of SYTL5 mRNA (PMID 33325755)
- [Plasticizers co-treated with Cosmetics co-treated with Flame Retardants co-treated with perfluorooctanoic acid co-treated with Phytoestrogens] results in increased expression of TEN1 mRNA (PMID 33325755)
- [Plasticizers co-treated with Cosmetics co-treated with Flame Retardants co-treated with perfluorooctanoic acid co-treated with Phytoestrogens] results in decreased expression of TFDP1 mRNA (PMID 33325755)
- [Plasticizers co-treated with Cosmetics co-treated with Flame Retardants co-treated with perfluorooctanoic acid co-treated with Phytoestrogens] results in decreased expression of TIPARP mRNA (PMID 33325755)
- [Plasticizers co-treated with Cosmetics co-treated with Flame Retardants co-treated with perfluorooctanoic acid co-treated with Phytoestrogens] results in decreased expression of TUBA4A mRNA (PMID 33325755)

Effects on cell and tissue processes:
- [Plasticizers co-treated with Cosmetics co-treated with Flame Retardants co-treated with perfluorooctanoic acid co-treated with Phytoestrogens] affects adenine metabolic process, in MCF-7 Cells (PMID 33325755)
- [[Plasticizers co-treated with Cosmetics co-treated with Flame Retardants co-treated with perfluorooctanoic acid co-treated with Phytoestrogens] affects adenine metabolic process] which affects the abundance of Adenine, in MCF-7 Cells (PMID 33325755)
- [Plasticizers co-treated with Cosmetics co-treated with Flame Retardants co-treated with perfluorooctanoic acid co-treated with Phytoestrogens] affects adenosine metabolic process, in MCF-7 Cells (PMID 33325755)
- [[Plasticizers co-treated with Cosmetics co-treated with Flame Retardants co-treated with perfluorooctanoic acid co-treated with Phytoestrogens] affects adenosine metabolic process] which affects the abundance of 5'-methylthioadenosine, in MCF-7 Cells (PMID 33325755)
- [[Plasticizers co-treated with Cosmetics co-treated with Flame Retardants co-treated with perfluorooctanoic acid co-treated with Phytoestrogens] affects adenosine metabolic process] which affects the abundance of Adenosine, in MCF-7 Cells (PMID 33325755)
- [[Plasticizers co-treated with Cosmetics co-treated with Flame Retardants co-treated with perfluorooctanoic acid co-treated with Phytoestrogens] affects ADP metabolic process] which affects the abundance of Adenosine Diphosphate, in MCF-7 Cells (PMID 33325755)
- [Plasticizers co-treated with Cosmetics co-treated with Flame Retardants co-treated with perfluorooctanoic acid co-treated with Phytoestrogens] affects AMP metabolic process, in MCF-7 Cells (PMID 33325755)
- [[Plasticizers co-treated with Cosmetics co-treated with Flame Retardants co-treated with perfluorooctanoic acid co-treated with Phytoestrogens] affects AMP metabolic process] which affects the abundance of Adenosine Monophosphate, in MCF-7 Cells (PMID 33325755)
- [Plasticizers co-treated with Cosmetics co-treated with Flame Retardants co-treated with perfluorooctanoic acid co-treated with Phytoestrogens] affects aspartate metabolic process, in MCF-7 Cells (PMID 33325755)
